# GntR1 - Lactobacillaceae

Organism: Lactobacillaceae
Source: RegPrecise 3
Regulator type: Transcription factor
Genomes: Leuconostoc mesenteroides subsp. mesenteroides ATCC 8293 (4 genes); Oenococcus oeni PSU-1 (2 genes); Lactobacillus plantarum WCFS1 (3 genes); Pediococcus pentosaceus ATCC 25745 (4 genes); Lactobacillus sakei subsp. sakei 23K (4 genes); Lactobacillus casei ATCC 334 (4 genes); Lactobacillus brevis ATCC 367 (5 genes); Lactobacillus rhamnosus GG (4 genes)
Most common sites: TATGAAAATAATTTACACA, ATTGAAAATTGTTTTCTAA, TTAGAAAACAATTTTCAAT, TGTGTAAATTATTTTCATA, TATGTAAATATTTTACACG, TGAGTAAAAAAATTACATA

Regulated gene orthologs, most conserved first:
- gntZ (6-phosphogluconate dehydrogenase, decarboxylating (EC 1.1.1.44)): 8 of 8 genomes (LEUM_0551, OEOE_1523, lp_1251, PEPE_1362, LSA0297, LSEI_0227, LVIS_0144, LGG_00274)
- gntR1 (Gluconate utilization transcriptional regulator GntR1, RpiR family): 7 of 8 genomes (LEUM_0550, OEOE_1524, PEPE_1363, LSA0296, LSEI_0226, LVIS_1584, LGG_00273)
- gntK (Gluconokinase (EC 2.7.1.12)): 7 of 8 genomes (LEUM_0552, lp_1250, PEPE_1361, LSA0298, LSEI_0228, LVIS_1585, LGG_00275)
- gntP (H+/gluconate symporter related permease): 7 of 8 genomes (LEUM_0553, lp_1249, PEPE_1360, LSA0299, LSEI_0229, LVIS_1586, LGG_00277)

Biological process: Gluconate utilization
Effector: Gluconate
Regulator family: RpiR
